(3R)-hydroxy-(23Z,26Z,29Z,32Z,35Z)-octatriacontapentaenoyl-CoA (cpd40744) in ModelSEED biochemistry

formula C59H96N7O18P3S, charge -4; SMILES CC/C=C\C/C=C\C/C=C\C/C=C\C/C=C\CCCCCCCCCCCCCCCCCCC[C@@H](O)CC(=O)SCCNC(=O)CCNC(=O)[C@H](O)C(C)(C)COP(=O)([O-])OP(=O)([O-])OC[C@H]1O[C@@H](n2cnc3c(N)ncnc32)[C@H](O)[C@@H]1OP(=O)([O-])[O-]; InChIKey RRPYBLLFANVYFK-JPSCZFTLSA-J

Synonyms: (3R,23Z,26Z,29Z,32Z,35Z)-3-hydroxyoctatriacontapentaenoyl-coenzyme A(4-); (R)-3-OH-C38:5(omega-3)-CoA(4-); (R)-3-hydroxy-(23Z,26Z,29Z,32Z,35Z)-octatriacontapentaenoyl-CoA(4-); (R)-3-hydroxy-(23Z,26Z,29Z,32Z,35Z)-octatriacontapentaenoyl-coenzyme A(4-); 3'-phosphonatoadenosine 5'-{3-[(3R)-3-hydroxy-4-({3-[(2-{[(3R,23Z,26Z,29Z,32Z,35Z)-3-hydroxyoctatriaconta-23,26,29,32,35-pentaenoyl]sulfanyl}ethyl)amino]-3-oxopropyl}amino)-2,2-dimethyl-4-oxobutyl] diphosphate}; D-3-hydroxy-(23Z,26Z,29Z,32Z,35Z)-octatriacontapentaenoyl-CoA(4-)

ChEBI 76481

Formed in:
- NADPH + H+ + 3-oxo-(23Z,26Z,29Z,32Z,35Z)-octatriacontapentaenoyl-CoA <=> NADP + (3R)-hydroxy-(23Z,26Z,29Z,32Z,35Z)-octatriacontapentaenoyl-CoA (rxn51009)
Consumed in:
- (3R)-hydroxy-(23Z,26Z,29Z,32Z,35Z)-octatriacontapentaenoyl-CoA <=> H2O + (2E,23Z,26Z,29Z,32Z,35Z)-octatriacontahexaenoyl-CoA (rxn51010)